Pathway figure: Cell‐to‐cell communication between ECs, VSMCs, fibroblasts and immune cells in vascular remodeling
Paper: The Vascular‐Immune Cells Crosstalk and Microenvironment in Pulmonary Hypertension. Lola Navarro‐Llinares, et al. Compr Physiol. 2026 Feb 13;16(1). PMC12904660, F2
Automatic matches of the figure's words to Homo sapiens gene names (unchecked): PDGFB, CD4, IL2, IL6, PIEZO1, BMPR2, TPH1, IL18, TNF, MMP2, MMP9, CXCL12, FOXM1, PTX3

Caption: Cell‐to‐cell communication between ECs, VSMCs, fibroblasts and immune cells in vascular remodeling. Illustration shows interactions between ECs (in blue), VSMCs (in red), fibroblasts (in brown) and immune cells (in purple). Speech bubbles in yellow indicate external stimuli affecting the target cells; gray dotted lines designate molecules that are secreted; blue, red, and brown dotted lines indicate the association between a molecule or signaling pathway and its pathogenic effects in ECs, VSMCs, and fibroblasts, respectively; straight blue and red lines represent downstream effectors in ECs and VSMCs, respectively
